# YcxD - Bacillales

Organism: Bacillales
Source: RegPrecise 3
Regulator type: Transcription factor
Genomes: Bacillus subtilis subsp. subtilis str. 168 (1 genes); Bacillus licheniformis DSM 13 (1 genes); Bacillus pumilus SAFR-032 (1 genes); Paenibacillus sp. JDR-2 (1 genes); Bacillus amyloliquefaciens FZB42 (1 genes)
Most common sites: TTTTGTACC-(0)-GGTACAGTT-(12)-CATTGTACC, ATCTGTAAC-(0)-GGTACAGAT-(12)-TATTGTATC, CCTTGTACC-(0)-GGTACAGAT-(12)-TATTGTACA, AACTGTATC-(0)-GATACAGTT-(12)-CGTTGTTTG, ATCTGTACC-(0)-GGTACAGTT-(12)-CATTGTACT

Regulated gene orthologs, most conserved first:
- ycxC (DMT superfamily drug/metabolite transporter): 5 of 5 genomes (BSU03550, BLi00405, BPUM_0325, Pjdr2_0545, RBAM_003720)

Biological process: Multidrug efflux
Regulator family: GntR/MocR
